D,D-heptose 1,7-bisphosphate phosphatase (gmhB, b0200, UniProt P63228); also called D-glycero-D-manno-heptose 1,7-bisphosphate phosphatase

Organism: Escherichia coli K-12 MG1655
EC: 3.1.3.82
Location: Cytoplasm
General function: Involved in phosphatase activity
Specific function: Converts the D-glycero-beta-D-manno-heptose 1,7- bisphosphate intermediate into D-glycero-beta-D-manno-heptose 1- phosphate by removing the phosphate group at the C-7 position

Reactions
D-glycero-alpha-D-manno-Heptose 1,7-bisphosphate + Water <=> D-glycero-alpha-D-manno-Heptose 1-phosphate + Phosphate
D-Glycero-D-manno-heptose 1,7-bisphosphate + Water => D-glycero-beta-D-manno-heptose 1-phosphate + Phosphate
D-Glycero-D-manno-heptose 1,7-bisphosphate + Water => D-glycero-β-D-manno-heptose 1-phosphate + Phosphate

Pathways
ADP-L-glycero-Beta-D-manno-heptose biosynthesis (PW002095); Lipopolysaccharide biosynthesis (PW000831)

Metabolites
D-Glycero-D-manno-heptose 1,7-bisphosphate; D-Glycero-D-manno-heptose 1-phosphate; Inorganic phosphate; Phosphate; Water

Gene Ontology
Function: catalytic activity; histidinol-phosphatase activity; hydrolase activity; hydrolase activity, acting on ester bonds; phosphatase activity; phosphoric ester hydrolase activity
Process: carbohydrate metabolic process; cellular amino acid and derivative metabolic process; cellular amino acid metabolic process; cellular metabolic process; histidine biosynthetic process; histidine family amino acid metabolic process; histidine metabolic process; metabolic process; primary metabolic process

References
PMID 9278503, PMID 16738553, PMID 11751812